CD320 antigen
KEGG ortholog K06734
Symbol: CD320

## Pathways
* Cobalamin transport and metabolism (map04980)

## Diseases
* Methylmalonic aciduria (H00174)

## Functional classification
* KEGG Orthology (KO) > Brite Hierarchies > Protein families: signaling and cellular processes > CD molecules
* CD molecules > Proteins

## Genes in model organisms
* Homo sapiens (human): CD320
* Mus musculus (house mouse): Cd320
* Rattus norvegicus (rat): Cd320

## References
* Zhang X et al. The distinct roles of T cell-derived cytokines and a novel follicular dendritic cell-signaling molecule 8D6 in germinal center-B cell differentiation. J Immunol 167:49-56 (2001) doi:10.4049/jimmunol.167.1.49
